Organism: Homo sapiens
Source: DisGeNet, disease

Members (18):
BCS1L, COX10, COX15, ECHS1, FOXRED1, NDUFA10, NDUFA12, NDUFA2, NDUFA9, NDUFAF2, NDUFAF6, NDUFS3, NDUFS4, NDUFS7, NDUFS8, SDHA, SURF1, TACO1

Category: Encephalopathy, Subacute Necrotizing, Juvenile